Aldohexose 6-phosphate (cpd02081) in ModelSEED biochemistry

formula C6H11O9P, charge -2, mass 259.0; SMILES O=C[C@H](O)[C@@H](O)[C@H](O)[C@H](O)COP(=O)([O-])[O-]; InChIKey VFRROHXSMXFLSN-SLPGGIOYSA-L

Synonyms: 6-O-phosphonato-D-glucose; 6-deoxy-D-glucose-1-phosphate; aldehydo-D-glucose 6-phosphate; aldehydo-D-glucose 6-phosphate dianion

KEGG C03251; MetaCyc CPD-9755; ChEBI 57584

Formed in:
- H+ [inside] + D-Glucose [outside] + PTSH-PHOSPHORYLATED [inside] <=> Aldohexose 6-phosphate [inside] + Protein-Histidines [inside] (rxn41355)
- NADP + D-glucitol 6-phosphate <=> NADPH + H+ + Aldohexose 6-phosphate (rxn49325)
Consumed in:
- Aldohexose 6-phosphate + L-lysyl-[protein] <=> H2O + N(6)-(6-O-phospho-D-fructosyl)-L-lysyl-[protein] (rxn49023)